Complement factor I complex
Organism: Homo sapiens
Complex Portal accession: CPX-6165
Assembly: Homodimer

Serine-type endopeptidase complex of the alternative pathway (AP) of complement activation that maintains a well-balanced immune response by modulating complement activation. Downregulates the AP by proteolytically inactivating fluid-phase and already-deposited C3b (CPX-973), iC3b and C4b (P0C0L4/P0C0L5) in the presence of cofactors such as C4b binding protein (P04003 & P20851), Complement receptor 1 (CR1, P17927) or MCP (CD46, P15529) and as part of I-H-C3b complex (CPX-6164).

Properties: The fully processed and mature protein circulates as a zymogen, with the non-catalytic heavy-chain allosterically modulating the activity of the light chain. Substrate binding induces remodelling of the active site, activating the enzyme. The calcium ions are buried within the molecule, each bound to one of the LDLRA domains (IPR002172), and appear to play a structural role.

Gene Ontology: regulation of complement activation, alternative pathway (GO:0030451); extracellular space (GO:0005615); serine-type endopeptidase activity (GO:0004252); serine-type endopeptidase complex (GO:1905370); proteolysis (GO:0006508)

Components:
- calcium(2+) (CHEBI:29108), 2 copies
- CFI processed chain (Complement factor I, UniProt P05156-PRO_0000027569), 1 copy
- CFI processed chain (Complement factor I, UniProt P05156-PRO_0000027570), 1 copy

Disease: Atypical hemolytic-uremic syndrome (aHUS) with I factor anomaly [MONDO:0013041]: a thrombotic microangiopathy characterized by mechanical hemolytic anemia, thrombocytopenia, and renal dysfunction.; Complement deficiency [MONDO:0003832]: a genetic deficiency of any of the component of the complement system (including the classical, alternative, and terminal pathway components), that can either be acquired or inherited.; Age-related macular degeneration [EFO:0001365]: age-related loss of vision in the central portion of the retina (macula), secondary to retinal degeneration.
EC: 3.4.21.45
Reactome: R-HSA-976749
Evidence: physical interaction evidence used in manual assertion (ECO:0000353); wwpdb:2XRC
References: PMID 21768352, PMID 20378178, PMID 28671664, PMID 26489954